Synechococcus elongatus PCC 7942: enzymatic reactions outside pathways, EC 1.4

Source: SynelCyc

Reactions:
- L-arginine + oxygen + H2O => ammonium + 5-guanidino-2-oxo-pentanoate + hydrogen peroxide (EC 1.4.3.2; ARG-OXIDATION-RXN)
   enzyme: L-amino acid oxidase, encoded by aoxA (SYNPCC7942_0946); located in periplasm, membrane
- L-tryptophan + oxygen => H+ + 2-imino-3-(indol-3-yl)propanoate + hydrogen peroxide (EC 1.4.3; RXN-10922)
   enzyme: L-amino acid oxidase, encoded by aoxA (SYNPCC7942_0946); located in periplasm, membrane
- oxygen + H2O + a proteinogenic amino acid => ammonium + hydrogen peroxide + a 2-oxo carboxylate (EC 1.4.3.2; L-AMINO-ACID-OXIDASE-RXN)
   enzyme: L-amino acid oxidase, encoded by aoxA (SYNPCC7942_0946); located in periplasm, membrane; evidence: experimental, PMID 8652660
- NAD+ + H2O + glycine <=> H+ + ammonium + NADH + glyoxylate (EC 1.4.1.10; GLYCINE-DEHYDROGENASE-RXN)
   enzyme: glycine dehydrogenase, encoded by gcvP (SYNPCC7942_2047)
